Metabolic pathway of sesquiterpenols biosynthesis
Recent Advances in Multiple Strategies for the Biosynthesis of Sesquiterpenols. Mengyuan Li, et al. Biomolecules. 2025 May;15(5). PMC12108891, F2

Metabolic pathway of sesquiterpenols biosynthesis. Abbreviation of metabolites: HMG-CoA, 3-hydroxy-3-methylglutaryl-CoA; MVA, mevalonate; MVA-P, 5-phosphomevalonate; MVA-PP, 5-diphosphomevalonate; IPP, isoprene diphosphate; DMAPP, dimethylallyl diphosphate; FPP, farnesyl diphosphate; G3P, glyceraldehyde-3-phosphate; DXP, 1-deoxy-D-xylulose-5-phosphate; MEP, 2-C-Methyl-d-erythritol-4-phosphate; CD-ME, 4-(cytidine-5′-diphospho)-2-C-methyl-D-erythritol; ME-cPP, 2-C-methyl-D-erythritol-2,4-cyclodiphosphate; ERG10, acetoacetyl-CoA thiolase; ERG13, 3-hydroxy-3-methylglutaryl-CoA synthase; HMGR, 3-hydroxy-3-methylglutaryl-CoA reductase; ERG12, mevalonate kinase; ERG8, phosphomevalonate kinase; ERG19, mevalonate diphosphate decarboxylase; IDI, isopentenyl diphosphate isomerase; DXS, 1-deoxy-D-xylulose-5-phosphate synthase; MCT, 2-C-methyl-D-erythritol-4-phosphate cytidylyltransferase; CMK, 4-diphosphocytidyl-2-C-methyl-D-erythritol kinase; MDS, 2-C-methyl-D-erythritol-2,4-cyclodiphosphate synthase; HDS, 4-hydroxy-3-methylbut-2-enyl-diphosphate synthase; HDR, 4-hydroxy-3-methylbut-2-enyl diphosphate reductase; ERG20, geranyl/farnesyl diphosphate synthase; STS, sesquiterpenol synthase
